barbiturase
Rhea reaction RHEA:18653

Enzyme classification: EC 3.5.2.1, barbiturase
Equation: barbiturate + H2O = 3-oxo-3-ureidopropanoate
Left side:
- barbiturate [barbiturate(1−)]: CHEBI:77938; formula C4H3N2O3, charge -1; SMILES O=c1[cH-]c(=O)[nH]c(=O)[nH]1
- H2O [water]: CHEBI:15377; formula H2O, charge 0; SMILES O
Right side:
- 3-oxo-3-ureidopropanoate: CHEBI:58775; formula C4H5N2O4, charge -1; SMILES NC(=O)NC(=O)CC(=O)[O-]
Reaction SMILES (left to right): O=C1[CH-]C(=O)NC(=O)N1.[H]O[H]>>NC(=O)NC(=O)CC(=O)[O-]
Status: approved, chemically balanced.
Gene Ontology function: GO:0047694 barbiturase activity
Cross-references: MetaCyc BARBITURASE-RXN; KEGG R02139

Enzymes curated in Swiss-Prot (3 proteins, 2 organisms):
- Nocardioides sp. (strain ATCC BAA-499 / JS614): Noca_1505, Barbiturase 1 (A1SGT4; experimental; PMID:28235873); Noca_4270, Barbiturase 2 (A1SPN2; by sequence model)
- Rhodococcus erythropolis (Arthrobacter picolinophilus): bar, Barbiturase (Q8RSQ2; experimental; PMID:11485332, PMID:11748240)

Literature: PMID:11485332, PMID:11748240
